C complex spliceosome (part 1 of 2)

Organism: Homo sapiens

Subunits:
Intron-binding protein aquarius (AQR, UniProt O60306). Intron-binding spliceosomal protein required to link pre-mRNA splicing and snoRNP (small nucleolar ribonucleoprotein) biogenesis. Plays a key role in position-dependent assembly of intron-encoded box C/D small snoRNP, splicing being required for snoRNP assembly. May act by helping the folding of the snoRNA sequence. Binds to intron of pre-mRNAs in a sequence-independent manner, contacting the region between snoRNA and the branchpoint of introns (40 nucleotides upstream of the branchpoint) during the late stages of splicing.
Cactin (CACTIN, UniProt Q8WUQ7). Involved in the regulation of innate immune response. Acts as negative regulator of Toll-like receptor and interferon-regulatory factor (IRF) signaling pathways. Contributes to the regulation of transcriptional activation of NF-kappa-B target genes in response to endogenous proinflammatory stimuli. May play a role during early embryonic development. Probably involved in pre-mRNA splicing.
Pre-mRNA-processing factor 17 (CDC40, UniProt O60508). Associates with the spliceosome late in the splicing pathway and may function in the second step of pre-mRNA splicing.
Cell division cycle 5-like protein (CDC5L, UniProt Q99459). DNA-binding protein involved in cell cycle control. May act as a transcription activator. Component of the PRP19-CDC5L complex that forms an integral part of the spliceosome and is required for activating pre-mRNA splicing. The PRP19-CDC5L complex may also play a role in the response to DNA damage (DDR).
Crooked neck-like protein 1 (CRNKL1, UniProt Q9BZJ0). Involved in pre-mRNA splicing process.
Spliceosome-associated protein CWC15 homolog (CWC15, UniProt Q9P013). Component of the PRP19-CDC5L complex that forms an integral part of the spliceosome and is required for activating pre-mRNA splicing.
Pre-mRNA-splicing factor CWC22 homolog (CWC22, UniProt Q9HCG8). Required for pre-mRNA splicing and for exon-junction complex (EJC) assembly. Hinders EIF4A3 from non-specifically binding RNA and escorts it to the splicing machinery to promote EJC assembly on mature mRNAs. Through its role in EJC assembly, required for nonsense-mediated mRNA decay.
Probable ATP-dependent RNA helicase DDX23 (DDX23, UniProt Q9BUQ8), EC 3.6.4.13. Involved in pre-mRNA splicing and its phosphorylated form (by SRPK2) is required for spliceosomal B complex formation.
Probable ATP-dependent RNA helicase DDX41 (DDX41, UniProt Q9UJV9), EC 3.6.4.13. Probable ATP-dependent RNA helicase. Is required during post-transcriptional gene expression. May be involved in pre-mRNA splicing.
Probable ATP-dependent RNA helicase DDX5 (DDX5, UniProt P17844), EC 3.6.4.13. Involved in the alternative regulation of pre-mRNA splicing; its RNA helicase activity is necessary for increasing tau exon 10 inclusion and occurs in a RBM4-dependent manner. Binds to the tau pre-mRNA in the stem-loop region downstream of exon 10. The rate of ATP hydrolysis is highly stimulated by single-stranded RNA. Involved in transcriptional regulation; the function is independent of the RNA helicase activity. Transcriptional coactivator for estrogen receptor ESR1 and androgen receptor AR. Increases ESR1 AF-1 domain-mediated transactivation and ESR1 AF-1 and AF-2 domains transcriptional synergistic activity. Synergizes with DDX17 and SRA1 RNA to activate MYOD1 transcriptional activity and involved in skeletal muscle differentiation. Transcriptional coactivator for p53/TP53 and involved in p53/TP53 transcriptional response to DNA damage and p53/TP53-dependent apoptosis. Transcriptional coactivator for RUNX2 and involved in regulation of osteoblast differentiation. Acts as transcriptional repressor in a promoter-specicic manner; the function probbaly involves association with histone deacetylases, such as HDAC1.
Protein DGCR14 (DGCR14, UniProt Q96DF8). May be involved in pre-mRNA splicing.
Probable ATP-dependent RNA helicase DHX35 (DHX35, UniProt Q9H5Z1), EC 3.6.4.13. May be involved in pre-mRNA splicing.
Pre-mRNA-splicing factor ATP-dependent RNA helicase PRP16 (DHX38, UniProt Q92620), EC 3.6.4.13. Probable ATP-binding RNA helicase involved in pre-mRNA splicing.
ATP-dependent RNA helicase DHX8 (DHX8, UniProt Q14562), EC 3.6.4.13. Facilitates nuclear export of spliced mRNA by releasing the RNA from the spliceosome.
116 kDa U5 small nuclear ribonucleoprotein component (EFTUD2, UniProt Q15029). Component of the U5 snRNP complex required for pre-mRNA splicing
Eukaryotic initiation factor 4A-III (EIF4A3, UniProt P38919), EC 3.6.4.13. ATP-dependent RNA helicase. Component of a splicing-dependent multiprotein exon junction complex (EJC) deposited at splice junction on mRNAs. The EJC is a dynamic structure consisting of a few core proteins and several more peripheral nuclear and cytoplasmic associated factors that join the complex only transiently either during EJC assembly or during subsequent mRNA metabolism. Core components of the EJC, that remains bound to spliced mRNAs throughout all stages of mRNA metabolism, functions to mark the position of the exon-exon junction in the mature mRNA and thereby influences downstream processes of gene expression including mRNA splicing, nuclear mRNA export, subcellular mRNA localization, translation efficiency and nonsense-mediated mRNA decay (NMD). Constitutes at least part of the platform anchoring other EJC proteins to spliced mRNAs. Its RNA-dependent ATPase and RNA-helicase activities are induced by CASC3, but abolished in presence of the MAGOH/RBM8A heterodimer, thereby trapping the ATP-bound EJC core onto spliced mRNA in a stable conformation. The inhibition of ATPase activity by the MAGOH/RBM8A heterodimer increases the RNA-binding affinity of the EJC. Involved in translational enhancement of spliced mRNAs after formation of the 80S ribosome complex. Binds spliced mRNA in sequence-independent manner, 20-24 nucleotides upstream of mRNA exon-exon junctions. Shows higher affinity for single-stranded RNA in an ATP-bound core EJC complex than after the ATP is hydrolyzed.
Protein FRG1 (FRG1, UniProt Q14331). Binds to mRNA in a sequence-independent manner. May play a role in regulation of pre-mRNA splicing or in the assembly of rRNA into ribosomal subunits. May be involved in mRNA transport. May be involved in epigenetic regulation of muscle differentiation through regulation of activity of the histone-lysine N-methyltransferase SUV420H1.
G patch domain-containing protein 1 (GPATCH1, UniProt Q9BRR8)
Heterogeneous nuclear ribonucleoprotein A1 (HNRNPA1, UniProt P09651). Involved in the packaging of pre-mRNA into hnRNP particles, transport of poly(A) mRNA from the nucleus to the cytoplasm and may modulate splice site selection. May play a role in HCV RNA replication.
Heterogeneous nuclear ribonucleoproteins A2/B1 (HNRNPA2B1, UniProt P22626). Involved with pre-mRNA processing. Forms complexes (ribonucleosomes) with at least 20 other different hnRNP and heterogeneous nuclear RNA in the nucleus.
Heterogeneous nuclear ribonucleoprotein A3 (HNRNPA3, UniProt P51991). Plays a role in cytoplasmic trafficking of RNA. Binds to the cis-acting response element, A2RE. May be involved in pre-mRNA splicing.
Heterogeneous nuclear ribonucleoproteins C1/C2 (HNRNPC, UniProt P07910). Binds pre-mRNA and nucleates the assembly of 40S hnRNP particles. Single HNRNPC tetramers bind 230-240 nucleotides. Trimers of HNRNPC tetramers bind 700 nucleotides. May play a role in the early steps of spliceosome assembly and pre-mRNA splicing. Interacts with poly-U tracts in the 3'-UTR or 5'-UTR of mRNA and modulates the stability and the level of translation of bound mRNA molecules.
Heterogeneous nuclear ribonucleoprotein F (HNRNPF, UniProt P52597). Component of the heterogeneous nuclear ribonucleoprotein (hnRNP) complexes which provide the substrate for the processing events that pre-mRNAs undergo before becoming functional, translatable mRNAs in the cytoplasm. Plays a role in the regulation of alternative splicing events. Binds G-rich sequences in pre-mRNAs and keeps target RNA in an unfolded state.
Heterogeneous nuclear ribonucleoprotein H (HNRNPH1, UniProt P31943). This protein is a component of the heterogeneous nuclear ribonucleoprotein (hnRNP) complexes which provide the substrate for the processing events that pre-mRNAs undergo before becoming functional, translatable mRNAs in the cytoplasm. Mediates pre-mRNA alternative splicing regulation. Inhibits, together with CUGBP1, insulin receptor (IR) pre-mRNA exon 11 inclusion in myoblast. Binds to the IR RNA. Binds poly(RG).
Heterogeneous nuclear ribonucleoprotein K (HNRNPK, UniProt P61978). One of the major pre-mRNA-binding proteins. Binds tenaciously to poly(C) sequences. Likely to play a role in the nuclear metabolism of hnRNAs, particularly for pre-mRNAs that contain cytidine-rich sequences. Can also bind poly(C) single-stranded DNA. Plays an important role in p53/TP53 response to DNA damage, acting at the level of both transcription activation and repression. When sumoylated, acts as a transcriptional coactivator of p53/TP53, playing a role in p21/CDKN1A and 14-3-3 sigma/SFN induction (By similarity). As far as transcription repression is concerned, acts by interacting with long intergenic RNA p21 (lincRNA-p21), a non-coding RNA induced by p53/TP53. This interaction is necessary for the induction of apoptosis, but not cell cycle arrest.
Heterogeneous nuclear ribonucleoprotein M (HNRNPM, UniProt P52272). Pre-mRNA binding protein in vivo, binds avidly to poly(G) and poly(U) RNA homopolymers in vitro. Involved in splicing. Acts as a receptor for carcinoembryonic antigen in Kupffer cells, may initiate a series of signaling events leading to tyrosine phosphorylation of proteins and induction of IL-1 alpha, IL-6, IL-10 and tumor necrosis factor alpha cytokines.
Heterogeneous nuclear ribonucleoprotein R (HNRNPR, UniProt O43390). Component of ribonucleosomes, which are complexes of at least 20 other different heterogenious nuclear ribonucleoproteins (hnRNP). hnRNP play an important role in processing of precursor mRNA in the nucleus.
Heterogeneous nuclear ribonucleoprotein U (HNRNPU, UniProt Q00839). Component of the CRD-mediated complex that promotes MYC mRNA stabilization. Binds to pre-mRNA. Has high affinity for scaffold-attached region (SAR) DNA. Binds to double- and single-stranded DNA and RNA. Plays a role in the circadian regulation of the core clock component ARNTL/BMAL1 transcription (By similarity).
Pre-mRNA-splicing factor ISY1 homolog (ISY1, UniProt Q9ULR0). May play a role in pre-mRNA splicing.
U6 snRNA-associated Sm-like protein LSm2 (LSM2, UniProt Q9Y333). Binds specifically to the 3'-terminal U-tract of U6 snRNA. May be involved in pre-mRNA splicing.
U6 snRNA-associated Sm-like protein LSm3 (LSM3, UniProt P62310). Binds specifically to the 3'-terminal U-tract of U6 snRNA.
Protein mago nashi homolog (MAGOH, UniProt P61326). Core component of the splicing-dependent multiprotein exon junction complex (EJC) deposited at splice junctions on mRNAs. The EJC is a dynamic structure consisting of core proteins and several peripheral nuclear and cytoplasmic associated factors that join the complex only transiently either during EJC assembly or during subsequent mRNA metabolism. The EJC marks the position of the exon-exon junction in the mature mRNA for the gene expression machinery and the core components remain bound to spliced mRNAs throughout all stages of mRNA metabolism thereby influencing downstream processes including nuclear mRNA export, subcellular mRNA localization, translation efficiency and nonsense-mediated mRNA decay (NMD). The MAGOH-RBM8A heterodimer inhibits the ATPase activity of EIF4A3, thereby trapping the ATP-bound EJC core onto spliced mRNA in a stable conformation. The MAGOH-RBM8A heterodimer interacts with the EJC key regulator WIBG/PYM leading to EJC disassembly in the cytoplasm and translation enhancement of EJC-bearing spliced mRNAs by recruiting them to the ribosomal 48S preinitiation complex. Involved in the splicing modulation of BCL2L1/Bcl-X (and probably other apoptotic genes); specifically inhibits formation of proapoptotic isoforms such as Bcl-X(S); the function is different from the established EJC assembly.
WD repeat domain-containing protein 83 (WDR83, UniProt Q9BRX9). Molecular scaffold protein for various multimeric protein complexes. Acts as a module in the assembly of a multicomponent scaffold for the ERK pathway, linking ERK responses to specific agonists. At low concentrations it enhances ERK activation, whereas high concentrations lead to the inhibition of ERK activation. Also involved in response to hypoxia by acting as a negative regulator of HIF1A/HIF-1-alpha via its interaction with EGLN3/PHD3. May promote degradation of HIF1A. May act by recruiting signaling complexes to a specific upstream activator (By similarity). May also be involved in pre-mRNA splicing.
Polyadenylate-binding protein 1 (PABPC1, UniProt P11940). Binds the poly(A) tail of mRNA, including that of its own transcript. May be involved in cytoplasmic regulatory processes of mRNA metabolism such as pre-mRNA splicing. Its function in translational initiation regulation can either be enhanced by PAIP1 or repressed by PAIP2. Can probably bind to cytoplasmic RNA sequences other than poly(A) in vivo. Involved in translationally coupled mRNA turnover. Implicated with other RNA-binding proteins in the cytoplasmic deadenylation/translational and decay interplay of the FOS mRNA mediated by the major coding-region determinant of instability (mCRD) domain. Involved in regulation of nonsense-mediated decay (NMD) of mRNAs containing premature stop codons; for the recognition of premature termination codons (PTC) and initiation of NMD a competitive interaction between UPF1 and PABPC1 with the ribosome-bound release factors is proposed.
Pleiotropic regulator 1 (PLRG1, UniProt O43660). Component of the PRP19-CDC5L complex that forms an integral part of the spliceosome and is required for activating pre-mRNA splicing.
Pinin (PNN, UniProt Q9H307). Transcriptional activator binding to the E-box 1 core sequence of the E-cadherin promoter gene; the core-binding sequence is 5'CAGGTG-3'. Capable of reversing CTBP1-mediated transcription repression. Auxiliary component of the splicing-dependent multiprotein exon junction complex (EJC) deposited at splice junction on mRNAs. The EJC is a dynamic structure consisting of core proteins and several peripheral nuclear and cytoplasmic associated factors that join the complex only transiently either during EJC assembly or during subsequent mRNA metabolism. Participates in the regulation of alternative pre-mRNA splicing. Associates to spliced mRNA within 60 nt upstream of the 5'-splice sites. Component of the PSAP complex which binds RNA in a sequence-independent manner and is proposed to be recruited to the EJC prior to or during the splicing process and to regulate specific excision of introns in specific transcription subsets. Involved in the establishment and maintenance of epithelia cell-cell adhesion. Potential tumor suppressor for renal cell carcinoma.
Peptidyl-prolyl cis-trans isomerase E (PPIE, UniProt Q9UNP9), EC 5.2.1.8. PPIases accelerate the folding of proteins. It catalyzes the cis-trans isomerization of proline imidic peptide bonds in oligopeptides. Combines RNA-binding and PPIase activities. May be involved in muscle- and brain-specific processes. May be involved in pre-mRNA splicing.
Peptidyl-prolyl cis-trans isomerase-like 1 (PPIL1, UniProt Q9Y3C6), EC 5.2.1.8. PPIases accelerate the folding of proteins. It catalyzes the cis-trans isomerization of proline imidic peptide bonds in oligopeptides. May be involved in pre-mRNA splicing.
Peptidyl-prolyl cis-trans isomerase-like 3 (PPIL3, UniProt Q9H2H8), EC 5.2.1.8. PPIases accelerate the folding of proteins. It catalyzes the cis-trans isomerization of proline imidic peptide bonds in oligopeptides. May be involved in pre-mRNA splicing.
Peptidylprolyl isomerase domain and WD repeat-containing protein 1 (PPWD1, UniProt Q96BP3), EC 5.2.1.8. Putative peptidylprolyl isomerase (PPIase). PPIases accelerate the folding of proteins. It catalyzes the cis-trans isomerization of proline imidic peptide bonds in oligopeptides. May be involved in pre-mRNA splicing.
Pre-mRNA-processing factor 19 (PRPF19, UniProt Q9UMS4), EC 6.3.2.-. Plays a role in DNA double-strand break (DSB) repair and pre-mRNA splicing reaction. Binds double-stranded DNA in a sequence-nonspecific manner. Acts as a structural component of the nuclear framework. May also serve as a support for spliceosome binding and activity. Essential for spliceosome assembly in a oligomerization-dependent manner and might also be important for spliceosome stability. May have E3 ubiquitin ligase activity. The PSO4 complex is required in the DNA interstrand cross-links (ICLs) repair process. Overexpression of PRPF19 might extend the cellular life span by increasing the resistance to stress or by improving the DNA repair capacity of the cells
Serine/threonine-protein kinase PRP4 homolog (PRPF4B, UniProt Q13523), EC 2.7.11.1. Has a role in pre-mRNA splicing. Phosphorylates SF2/ASF
Pre-mRNA-processing factor 6 (PRPF6, UniProt O94906). Involved in pre-mRNA splicing as component of the U4/U6-U5 tri-snRNP complex, one of the building blocks of the spliceosome. Enhances dihydrotestosterone-induced transactivation activity of AR, as well as dexamethasone-induced transactivation activity of NR3C1, but does not affect estrogen-induced transactivation.
Pre-mRNA-processing-splicing factor 8 (PRPF8, UniProt Q6P2Q9). Functions as a scaffold that mediates the ordered assembly of spliceosomal proteins and snRNAs. Required for the assembly of the U4/U6-U5 tri-snRNP complex. Functions as scaffold that positions spliceosomal U2, U5 and U6 snRNAs at splice sites on pre-mRNA substrates, so that splicing can occur. Interacts with both the 5' and the 3' splice site.
RNA-binding protein Raly (RALY, UniProt Q9UKM9). Probable-RNA binding protein. Could be a heterogeneous nuclear ribonucleoprotein (hnRNP). May be involved in pre-mRNA splicing (By similarity).
Pre-mRNA-splicing factor RBM22 (RBM22, UniProt Q9NW64). Involved in the first step of pre-mRNA splicing. Binds directly to the internal stem-loop (ISL) domain of the U6 snRNA and to the pre-mRNA intron near the 5' splice site during the activation and catalytic phases of the spliceosome cycle. Involved in both translocations of the nuclear SLU7 to the cytoplasm and the cytosolic calcium-binding protein PDCD6 to the nucleus upon cellular stress responses.
RNA-binding protein 8A (RBM8A, UniProt Q9Y5S9). Core component of the splicing-dependent multiprotein exon junction complex (EJC) deposited at splice junctions on mRNAs. The EJC is a dynamic structure consisting of core proteins and several peripheral nuclear and cytoplasmic associated factors that join the complex only transiently either during EJC assembly or during subsequent mRNA metabolism. The EJC marks the position of the exon-exon junction in the mature mRNA for the gene expression machinery and the core components remain bound to spliced mRNAs throughout all stages of mRNA metabolism thereby influencing downstream processes including nuclear mRNA export, subcellular mRNA localization, translation efficiency and nonsense-mediated mRNA decay (NMD). The MAGOH-RBM8A heterodimer inhibits the ATPase activity of EIF4A3, thereby trapping the ATP-bound EJC core onto spliced mRNA in a stable conformation. The MAGOH-RBM8A heterodimer interacts with the EJC key regulator WIBG/PYM leading to EJC disassembly in the cytoplasm and translation enhancement of EJC-bearing spliced mRNAs by recruiting them to the ribosomal 48S preinitiation complex. Its removal from cytoplasmic mRNAs requires translation initiation from EJC-bearing spliced mRNAs. Associates preferentially with mRNAs produced by splicing. Does not interact with pre-mRNAs, introns, or mRNAs produced from intronless cDNAs. Associates with both nuclear mRNAs and newly exported cytoplasmic mRNAs. The MAGOH-RBM8A heterodimer is a component of the nonsense mediated decay (NMD) pathway. Involved in the splicing modulation of BCL2L1/Bcl-X (and probably other apoptotic genes); specifically inhibits formation of proapoptotic isoforms such as Bcl-X(S); the function is different from the established EJC assembly.